SynGO synapse annotation of Myo5a
GO-CAM causal activity model. Organism: Rattus norvegicus.
Rationale: Fig.4: "Myo5a mediates the postendocytic recycling of TrkB-FL but not TrkB.T1" [shRNA, overexpression] Fig.7: "Inhibiting the association between Myo5a and TrkB by TAT-5aExonE55-66 reduces the recycling of TrkB-FL" [TAT peptide of Myo5a domain --> overexopression] Fig.8: "Myo5a mediates the postendocytic recycling of TrkB-FL and contributes to the BDNF-triggered translocation of TrkB-FL into dendritic spines and sustained downstream signaling" [TAT peptide of Myo5a domain --> overexpression]. Experimental description: Neuronal culture: species of the neuronal culture not stated in the paper. Overexpressed proteins: "Plasmid constructs of rat TrkB-FL, TrkB.T1, TrkB mutant constructs, Myc-Rab11, HA-Rab3a were kept in our laboratory (Zhao et al., 2009; Huang et al., 2013)"

Annotated activities:
1. activity of Myo5a [RNAi, cell-based assay, confocal microscopy, over expression analysis: PMID 25632160]
   part of: transport (occurs in synapse (occurs in glutamatergic synapse (part of hippocampal formation))) [PMID 25632160]

2. activity of Myo5a [RNAi, cell-based assay, confocal microscopy, over expression analysis: PMID 25632160]
   part of: transport (occurs in synapse) [PMID 25632160]

Gene products: Myo5a